L-arginine biosynthesis in Lactococcus lactis subsp. cremoris (strain SK11)

Class: Amino-acid biosynthesis

Regulator: Arginine repressor, gene argR (LACR_2324), UniProt Q02W94
  Location: Cytoplasm
  Function: Regulates arginine biosynthesis genes.

Sub-pathway: N(2)-acetyl-L-ornithine from L-glutamate
Step 2 of 4: Acetylglutamate kinase, gene argB (LACR_0859), UniProt Q030G2, EC 2.7.2.8
  N-acetyl-L-glutamate + ATP = N-acetyl-L-glutamyl 5-phosphate + ADP [RHEA:14629]
  Location: Cytoplasm
  Evidence for the pathway: by sequence model

Sub-pathway: carbamoyl phosphate from bicarbonate
Step 1 of 1: Carbamoyl phosphate synthase large chain, gene carB (LACR_1498), UniProt Q02YG5, EC 6.3.4.16, 6.3.5.5
  hydrogencarbonate + L-glutamine + 2 ATP + H2O = carbamoyl phosphate + L-glutamate + 2 ADP + phosphate + 2 H(+) [RHEA:18633]
  hydrogencarbonate + NH4(+) + 2 ATP = carbamoyl phosphate + 2 ADP + phosphate + 2 H(+) [RHEA:18029]
  Cofactors: Mg(2+), Mn(2+)
  Function: Large subunit of the glutamine-dependent carbamoyl phosphate synthetase (CPSase). CPSase catalyzes the formation of carbamoyl phosphate from the ammonia moiety of glutamine, carbonate, and phosphate donated by ATP, constituting the first step of 2 biosynthetic pathways, one leading to arginine and/or urea and the other to pyrimidine nucleotides. The large subunit (synthetase) binds the substrates ammonia (free or transferred from glutamine from the small subunit), hydrogencarbonate and ATP and carries out an ATP-coupled ligase reaction, activating hydrogencarbonate by forming carboxy phosphate which reacts with ammonia to form carbamoyl phosphate.
  Evidence for the pathway: by sequence model

Sub-pathway: L-arginine from L-ornithine and carbamoyl phosphate
Step 2 of 3: Argininosuccinate synthase, gene argG (LACR_0125), UniProt Q032X6, EC 6.3.4.5
  L-citrulline + L-aspartate + ATP = 2-(N(omega)-L-arginino)succinate + AMP + diphosphate + H(+) [RHEA:10932]
  Location: Cytoplasm
  Evidence for the pathway: by sequence model
Step 3 of 3: Argininosuccinate lyase, gene argH (LACR_0126), UniProt Q032X5, EC 4.3.2.1
  2-(N(omega)-L-arginino)succinate = fumarate + L-arginine [RHEA:24020]
  Location: Cytoplasm
  Evidence for the pathway: by sequence model
